superpathway of pyrimidine deoxyribonucleotides de novo biosynthesis (E. coli)

Organisms with evidence: Glycine max, Arabidopsis thaliana
Source: PlantCyc 17.0

Identifier: PWY0-166
Pathway class: Pyrimidine Deoxyribonucleotide De Novo Biosynthesis
Sub-pathways: pyrimidine deoxyribonucleotides de novo biosynthesis I; pyrimidine deoxyribonucleotides de novo biosynthesis II
Linked pathways: UDP -> pyrimidine ribonucleotides interconversion
References: PMID 16669783, 14977572, 12506203, 15465053, 15561724, 15927941, 7821432, 16399800, 17346262, 10542051, 8374616

Summary:
General background: The de novo biosynthesis of pyrimidine deoxyribonucleotides concerns the conversion and interconversion of the pyrimidine ribonucleotides, i.e. UDP and CDP (compare pyrimidine ribonucleotides interconversion) to their various deoxy derivatives. Pyrimidine deoxyribonucleotides are building stones of the DNA and are involved in many other cellular processes considered of vital importance for plant growth and development [PMID 16669783] [PMID 14977572]. About the pathway: Many of the enzymes involved in this pathway have not yet been characterized in Arabidopsis thaliana or in other plants in general. Insofar the pathway as a whole is not fully supported by the scientific literature. Some of the enzymes such as nucleoside-diphosphate kinases (NDK's) contributing to the depicted pathway may overlap functionally with other similar pathways. The AtNDK-2 participating in the modification of pyrimidine and purine nucleotides [PMID 12506203] [PMID 15465053] has been identified and characterized in Arabidopsis thaliana, however, the full biochemical scope in terms of suitable substrates and involvement in other biosyntheses still awaits further research. It has already been shown that NDK's influence phytochrome mediated growth and developmental processes [PMID 15561724], interact with mitogen-activated protein kinases (MAPKs) to mitigate environmental stress caused by reactive oxygen species (ROS) [PMID 12506203] and are involved in auxin-regulated processes [PMID 15927941]. The bi-functional dihydrofolat reductase (DHFR)/thymidylate synthase (TS) involved in the interconversion of dUMP and dTMP pyrimidines has been identified in Arabidopsis however its biochemically characterization remains to be carried out [PMID 8374616]. One of the enzymes committed to catalyze the first steps in this pathway, the interconversion of pyrimidines such as UDP and CDP to their deoxygenated form, i.e. ribonucleotide reductase (RNR - EC 1.17.4.1) has been found to form a heterodimer consisting of two R1 (large subunit) and two R2 (small subunit) components. The large subunit of RNR is encoded by a single gene in Arabidopsis [PMID 7821432] whereas the small subunit of RNR is encoded by a small gene family of three genes [PMID 16399800]. Both subunits have been isolated and characterized [PMID 17346262] and their molecular function to express ribonucleotide reductase activity demonstrated as a protein complex [PMID 10542051].

Steps:
[pyrimidine deoxyribonucleotides de novo biosynthesis II]
1. formate + CTP + H+ => dCTP + CO2 + H2O (EC 1.1.98.6; RXN0-723)
   no enzyme is linked to this step in the database
2. H+ + H2O + dCTP => ammonium + dUTP (EC 3.5.4.13; DCTP-DEAM-RXN)
   no enzyme is linked to this step in the database
3. formate + UTP + H+ => dUTP + CO2 + H2O (EC 1.1.98.6; RXN0-724)
   no enzyme is linked to this step in the database
4. dUTP + H2O => H+ + dUMP + pyrophosphate (EC 3.6.1.23, 3.6.1.9; DUTP-PYROP-RXN)
   enzyme: dUTP diphosphatase [Arabidopsis thaliana], gene not recorded (protein deoxyuridine 5'-triphosphate nucleotidohydrolase); evidence: PMID 17565183. Note: Deoxyuridine 5'-triphosphate nucleotidohydrolase (dUTPase) catalyzes the Mg2+-dependent hydrolysis of dUTP to dUMP and diphosphate. The enzyme provides the dUMP substrate for thymidylate synthase enzymes and is essential to cell survival due to its role in reducing the effective ratio of dUTP to dTTP, thereby reducing the possibility of dUTP incorporation into DNA. The Arabidopsis thaliana DUT gene encoding dUTPase was cloned and expressed in Escherichia coli, and the recombinant protein was purified to homogeneity and crystalized at a resolution of 2.2 A.
   follows step 2
5. a 5,10-methylenetetrahydrofolate + dUMP => dTMP + a 7,8-dihydrofolate (EC 2.1.1.45; THYMIDYLATESYN-RXN)
   enzyme: dihydrofolate reductase/thymidylate synthase [Pisum sativum], encoded by G-15526; evidence: PMID 8621617. Note: The bifunctional dihydrofolate reductase (DHFR)/thymidylate synthase (TS) was purified to apparent homogeneity from pea mitochondria, which appears to be the major subcellular location for this enzyme. The TS-catalyzed reaction produces dihydrofolate, which is the immediate substrate for the DHFR. The polypeptide consists of two domains, one harboring the DHFR activity and the other one containing the TS activity. The spatial distinction has been proved using DHFR and TS specific inhibitors which did not affect the complementary enzyme activity. The DHFR expressed almost the same activity for both mono- and pentaglutamylated substrates. In contrast, TS affinity improved significantly with the increasing number of glutamate residues attached to the substrate. The cDNA encoding the enzyme has been isolated and sequenced (see UniProt entry Q8L6F0).
   enzyme: dihydrofolate reductase/thymidylate synthase [Glycine max], encoded by DHFR-TS; evidence: PMID 7742362. Note: A cDNA clone was isolated from tissues of Glycine max. The cDNA was recombinantly expressed in E.coli, and the encoded protein has 530 amino acids. The protein has two domains, one is 30% identical to the human dihydrofolate reductase, the second domain is 60% identical to the eukaryotic thymidylate synthase. The soybean protein exists as a bifunctional enzyme.
6. ATP + dTMP => ADP + dTDP (EC 2.7.4.12, 2.7.4.13, 2.7.4.9; DTMPKI-RXN)
   no enzyme is linked to this step in the database
7. ATP + dTDP => ADP + dTTP (EC 2.7.4.6; DTDPKIN-RXN)
   enzyme: dTDP kinase [Arabidopsis thaliana], encoded by AT4G09320; evidence: PMID 15465053. Note: Nucleoside diphosphate kinase (NDPK) is a ubiquitous housekeeping enzyme that catalyzes the transfer of a γ-phosphoryl group from a nucleoside triphosphate (NTP) to a nucleoside diphosphate (NDP) via a transient phosphorylation of a conserved histidine residue. While all of the eukaryotic NDPKs are homohexamers, some of the prokaryotic enzymes are homotetramers. In plants, NDPKs are involved in responses to heat stress, UV-B light signaling, growth, reactive oxygen species signaling, and phytochrome signaling. Arabidopsis thaliana expresses four NDPKs, which have been named NDPK1, NDPK2, NDPK3 and NDPK4. The main difference among the different isoforms involves their regulation. For example. NDPK2 is activated by phytochromes, while NDPK1 is not. The NDPK1, NDPK2 and NDPK3 proteins were purified and crystalized, and the crystal structures were reported.
8. CDP + a reduced NrdH glutaredoxin-like protein => dCDP + an oxidized NrdH glutaredoxin-like protein + H2O (EC 1.17.4.1; RIBONUCLEOSIDE-DIP-REDUCTII-RXN)
   no enzyme is linked to this step in the database
   follows step 12
9. UDP + a reduced NrdH glutaredoxin-like protein => dUDP + an oxidized NrdH glutaredoxin-like protein + H2O (EC 1.17.4.1; RXN0-722)
   no enzyme is linked to this step in the database
[pyrimidine deoxyribonucleotides de novo biosynthesis I]
10. UDP + a reduced thioredoxin => dUDP + an oxidized thioredoxin + H2O (EC 1.17.4.1; UDPREDUCT-RXN)
   enzyme: ribonucleoside-diphosphate reductase [Arabidopsis thaliana], encoded by AT5G40942; evidence: PMID 16399800. Note: The cDNA encoding the small subunit (R2) of ribonucleotide reductase (RNR) has been identified and characterized in Arabiodpsis thaliana. The gene (At5g40942, RNR2B) belongs to a small gene family of three members which encode for the small subunit of RNR. Mutation in the RNR2B gene resulted in reduced deoxynucleoside triphosphate levels (dNTP's) and developmental defects but was not lethal which has been discussed as a consequence of the presence of two more redundant genes (RNR2A, TSO2) encoding for the small subunit or RNR.
   enzyme: UDP reductase [Arabidopsis thaliana], gene not recorded (protein ribonucleoside-pyrophosphate reductase); evidence: PMID 10542051, 17346262, 19492792, 16368684, 15158709, 7821432, 16399800. Note: General Background Ribonucleotide reductases (RNRs) catalyze the conversion of ribonucleotides to 2'-deoxyribonucleotides which are the precursors for DNA synthesis and repair. These enzymes are divided into three classes, I, II and III. Class I has been divided into classes Ia and Ib and recently class Ic was added (in ). All three classes share a conserved active site cysteine residue that is converted to a cysteinyl radical which abstracts a hydrogen atom form the ribose ring of the substrate. Classes I, II and III are distinguished by their metal and cofactor requirements and may vary in subunit composition, residues involved in catalysis, dependence on dioxygen, use of NDP and/or NTP substrates, electron source used as reductant, and number of allosteric sites. Class Ia enzymes are found in eukaryotes, eubacteria, bacteriophages and viruses (see the enzymes from humans, Arabidopsis thaliana and "E. coli). Class Ib enzymes are found in eubacteria (see ribonucleoside-diphosphate reductase 2 from E. coli). A class Ic enzyme has been identified in Chlamydia trachomatis. Class II enzymes have been found mostly in archaea and eubacteria (see the enzyme from Thermotoga maritima), although they were also reported from the eukaryotes Euglena gracilis and Dictyostelium discoideum. Class III (anaerobic, oxygen-sensitive) enzymes have been found in archaea, eubacteria and bacteriophages (see ribonucleoside-triphosphate reductase from E. coli). Reviewed in. About This Enzyme The class Ia ribonucleoside-diphosphate reductase (RDPR) from Arabidopsis thaliana catalyzes the conversion of all four ribonucleoside diphosphates to deoxyribonucleoside diphosphates. The active protein is a heterotetramer with an α2β2 structure. The large subunit is encoded by a single gene (AT2G21790) in the Arabidopsis genome, while the small subunit is encoded by three genes - AT3G23580, TSO2, and RNR2B. The cDNAs encoding both subunits of the Arabidopsis thaliana ribonucleotide reductase were isolated, and the proteins were recombinantly expressed in E. coli. The proteins formed an active holoenzyme and demonstrated ribonucleotide reductase activity [PMID 10542051]. The small subunit provides a dinuclear non-heme iron center and a stable tyrosyl radical while the large subunit provides the substrate-binding site, an activation site, and a specificity site. A mutation in the large subunit (clr8- crinkled leaves 8) causes chloroplast malformation and affects leaf development.
11. ATP + dUDP => ADP + dUTP (EC 2.7.4.6; DUDPKIN-RXN)
   enzyme: dUDP kinase [Arabidopsis thaliana], encoded by AT4G09320; evidence: PMID 15465053. Note: Nucleoside diphosphate kinase (NDPK) is a ubiquitous housekeeping enzyme that catalyzes the transfer of a γ-phosphoryl group from a nucleoside triphosphate (NTP) to a nucleoside diphosphate (NDP) via a transient phosphorylation of a conserved histidine residue. While all of the eukaryotic NDPKs are homohexamers, some of the prokaryotic enzymes are homotetramers. In plants, NDPKs are involved in responses to heat stress, UV-B light signaling, growth, reactive oxygen species signaling, and phytochrome signaling. Arabidopsis thaliana expresses four NDPKs, which have been named NDPK1, NDPK2, NDPK3 and NDPK4. The main difference among the different isoforms involves their regulation. For example. NDPK2 is activated by phytochromes, while NDPK1 is not. The NDPK1, NDPK2 and NDPK3 proteins were purified and crystalized, and the crystal structures were reported.
12. H2O + CTP => H+ + phosphate + CDP (EC 3.6.1.15; RXN-12195)
   enzyme: NTPase [Pisum sativum], gene not recorded; inhibited by pyrophosphate (noncompetitive), ADP (competitive), sodium fluoride, vanadate. Note: An nucleoside-triphosphatase (NTPase) was partially purified from pea chloroplast inner membrane. In addition to ATP, the enzyme also hydrolyzed CTP and GTP. UTP was not tested as a substrate. The partially purified enzyme had no ADPase or pyrophosphatase activity. ADP was a competitive inhibitor, whereas PPi was a non-competitive inhibitor. The enzyme activity required either Mg2+ or Mn2+.
13. CDP + a reduced thioredoxin => dCDP + an oxidized thioredoxin + H2O (EC 1.17.4.1; CDPREDUCT-RXN)
   enzyme: ribonucleoside-diphosphate reductase [Arabidopsis thaliana], encoded by AT5G40942; evidence: PMID 16399800. Note: The cDNA encoding the small subunit (R2) of ribonucleotide reductase (RNR) has been identified and characterized in Arabiodpsis thaliana. The gene (At5g40942, RNR2B) belongs to a small gene family of three members which encode for the small subunit of RNR. Mutation in the RNR2B gene resulted in reduced deoxynucleoside triphosphate levels (dNTP's) and developmental defects but was not lethal which has been discussed as a consequence of the presence of two more redundant genes (RNR2A, TSO2) encoding for the small subunit or RNR.
   enzyme: CDP reductase [Arabidopsis thaliana], gene not recorded (protein ribonucleoside-pyrophosphate reductase); evidence: PMID 10542051, 17346262, 19492792, 16368684, 15158709, 7821432, 16399800. Note: General Background Ribonucleotide reductases (RNRs) catalyze the conversion of ribonucleotides to 2'-deoxyribonucleotides which are the precursors for DNA synthesis and repair. These enzymes are divided into three classes, I, II and III. Class I has been divided into classes Ia and Ib and recently class Ic was added (in ). All three classes share a conserved active site cysteine residue that is converted to a cysteinyl radical which abstracts a hydrogen atom form the ribose ring of the substrate. Classes I, II and III are distinguished by their metal and cofactor requirements and may vary in subunit composition, residues involved in catalysis, dependence on dioxygen, use of NDP and/or NTP substrates, electron source used as reductant, and number of allosteric sites. Class Ia enzymes are found in eukaryotes, eubacteria, bacteriophages and viruses (see the enzymes from humans, Arabidopsis thaliana and "E. coli). Class Ib enzymes are found in eubacteria (see ribonucleoside-diphosphate reductase 2 from E. coli). A class Ic enzyme has been identified in Chlamydia trachomatis. Class II enzymes have been found mostly in archaea and eubacteria (see the enzyme from Thermotoga maritima), although they were also reported from the eukaryotes Euglena gracilis and Dictyostelium discoideum. Class III (anaerobic, oxygen-sensitive) enzymes have been found in archaea, eubacteria and bacteriophages (see ribonucleoside-triphosphate reductase from E. coli). Reviewed in. About This Enzyme The class Ia ribonucleoside-diphosphate reductase (RDPR) from Arabidopsis thaliana catalyzes the conversion of all four ribonucleoside diphosphates to deoxyribonucleoside diphosphates. The active protein is a heterotetramer with an α2β2 structure. The large subunit is encoded by a single gene (AT2G21790) in the Arabidopsis genome, while the small subunit is encoded by three genes - AT3G23580, TSO2, and RNR2B. The cDNAs encoding both subunits of the Arabidopsis thaliana ribonucleotide reductase were isolated, and the proteins were recombinantly expressed in E. coli. The proteins formed an active holoenzyme and demonstrated ribonucleotide reductase activity [PMID 10542051]. The small subunit provides a dinuclear non-heme iron center and a stable tyrosyl radical while the large subunit provides the substrate-binding site, an activation site, and a specificity site. A mutation in the large subunit (clr8- crinkled leaves 8) causes chloroplast malformation and affects leaf development.
14. ATP + dCDP => ADP + dCTP (EC 2.7.4.6; DCDPKIN-RXN)
   enzyme: dCDP kinase [Arabidopsis thaliana], encoded by AT4G09320; evidence: PMID 15465053. Note: Nucleoside diphosphate kinase (NDPK) is a ubiquitous housekeeping enzyme that catalyzes the transfer of a γ-phosphoryl group from a nucleoside triphosphate (NTP) to a nucleoside diphosphate (NDP) via a transient phosphorylation of a conserved histidine residue. While all of the eukaryotic NDPKs are homohexamers, some of the prokaryotic enzymes are homotetramers. In plants, NDPKs are involved in responses to heat stress, UV-B light signaling, growth, reactive oxygen species signaling, and phytochrome signaling. Arabidopsis thaliana expresses four NDPKs, which have been named NDPK1, NDPK2, NDPK3 and NDPK4. The main difference among the different isoforms involves their regulation. For example. NDPK2 is activated by phytochromes, while NDPK1 is not. The NDPK1, NDPK2 and NDPK3 proteins were purified and crystalized, and the crystal structures were reported.

Genes (4): G-15526, DHFR-TS, AT4G09320, AT5G40942
